Organism: Oryza sativa subsp. indica (Rice)

Sub-pathway: trans-cinnamate from L-phenylalanine
Step 1 of 1: Phenylalanine ammonia-lyase, gene ZB8, UniProt A2X7F7, EC 4.3.1.24
  L-phenylalanine = (E)-cinnamate + NH4(+) [RHEA:21384]
  Location: Cytoplasm
  Evidence for the pathway: curator inference

Pathway: trans-cinnamate biosynthesis (phenylpropanoid metabolism) in Oryza sativa subsp. indica (Rice).
